Awat2 (Acyl-CoA wax alcohol acyltransferase 2, Q6E1M8), Mus musculus

Lipid metabolism enzyme curated in SwissLipids (SLP:000001829). Curated reactions: 5.

- 1 tetradecanoyl-CoA + 1 11-cis-retinol => 1 CoA + 1 11-cis-retinyl tetradecanoate [RHEA:55273]
- 1 9-cis-retinol + 1 tetradecanoyl-CoA => 1 9-cis-retinyl tetradecanoate + 1 CoA [RHEA:55277]
- 1 13-cis-retinol + 1 tetradecanoyl-CoA => 1 CoA + 1 13-cis-retinyl tetradecanoate [RHEA:55281]
- 1 all-trans-retinol + 1 tetradecanoyl-CoA => 1 all-trans-retinyl tetradecanoate + 1 CoA [RHEA:55285]
- 1 tetradecan-1-ol + 1 tetradecanoyl-CoA => 1 tetradecanyl tetradecanoate + 1 CoA [RHEA:55289]